Arabidopsis thaliana: enzymatic reactions outside pathways, EC 1.3

Source: AraCyc

Reactions:
- lathosterol + NADP+ <=> 5α-cholesta-7,24-dien-3β-ol + NADPH + H+ (EC 1.3.1.72; RXN66-321)
   enzyme: Δ24-sterol reductase, encoded by DWF1 (AT3G19820.1); evidence: computational
- L-gulono-1,4-lactone + 4 oxidized c-type cytochrome <=> L-dehydro-ascorbate + 4 reduced c-type cytochrome + 4 H+ (EC 1.3.2; RXN4FS-11)
   enzyme: L-gulono-1,4-lactone dehydrogenase, encoded by AT3G47930.1; Km L-gulono-1,4-lactone 13100 µM; evidence: experimental, PMID 18190525
- 5β-cholestan-3-one + NADP+ <=> H+ + cholest-4-en-3-one + NADPH (EC 1.3.1.3; CHOLESTENONE-5-BETA-REDUCTASE-RXN)
   enzyme: Δ4-3-oxosteroid 5β-reductase, encoded by VEP1 (AT4G24220.1); evidence: computational
- chelerythrine + NAD(P)H <=> dihydrochelerythrine + NAD(P)+ (EC 1.3.1.107; RXN-15543)
   enzyme: chelerythrine reductase, encoded by AT1G72640.1; evidence: computational
- a di-trans, poly-cis-polyprenol + NADPH + H+ => a dolichol + NADP+ (EC 1.3.1.94; RXN-9971)
   enzyme: AT2G16530.3, encoded by AT2G16530.3
   enzyme: AT3G43840.1, encoded by AT3G43840.1
   enzyme: AT1G72590.1, encoded by AT1G72590.1
- protochlorophyllide a + NADP+ <=> 3,8-divinyl protochlorophyllide a + NADPH + H+ (EC 1.3.1.75; RXN1F-72)
   enzyme: 3,8-divinyl protochlorophyllide 8-vinyl reductase, encoded by DVR (AT5G18660.1); evidence: experimental, PMID 15632054
- H+ + 2 oxygen + S-canadine => 2 hydrogen peroxide + berberine (EC 1.3.3.8; TETRAHYDROBERBERINE-OXIDASE-RXN)
   enzyme: tetrahydroberberine oxidase, encoded by AT1G26390.1, AT4G20800.1, AT1G11770.1, AT4G20830.1, AT1G34575.1, AT1G01980.1, AT2G34810.1, AT1G30720.1, AT1G30700.1, AT5G44390.1, AT5G44410.1, AT1G26410.1, AT2G34790.1, AT1G26400.1, AT5G44400.1, AT1G26380.1, AT4G20820.1, AT1G30730.1, AT4G20860.1, AT4G20840.1, AT1G26420.1, AT1G30710.1; evidence: computational
   enzyme: (S)-tetrahydroberberine oxidase, encoded by AT1G30740.2, AT1G30760.2, AT5G44440.2, AT5G44380.2, AT5G44360.2; evidence: computational
- 4,4-dimethyl-5α-cholesta-8-en-3-β-ol + NADP+ <=> H+ + 4,4-dimethyl-5-α-cholesta-8,14-dien-3-β-ol + NADPH (EC 1.3.1.70; RXN66-14)
   enzyme: Δ14-sterol reductase, encoded by FK (AT3G52940.1); evidence: computational
- 5α-androstane-3,17-dione + an oxidized electron acceptor <=> androst-4-ene-3,17-dione + a reduced electron acceptor (EC 1.3.99.5; RXN-12124)
   enzyme: androstane-3,17-dione 3-oxo-Δ4,5-steroid 5β-reductase, encoded by VEP1 (AT4G24220.1); Km androst-4-ene-3,17-dione 1423 µM, NADPH 5 µM; evidence: experimental, PMID 19166903. Note: The specific activity for VEP1 with androst-4-ene-3,17-dione is 6.04 +/-1.74 (mkat kg^-1 protein) and the specific activity / Km is 4.24 [PMID 19166903].
- a trans-2-enoyl-CoA + NADP+ <=> a (2E,4E)-alka-2,4-dienoyl-CoA + NADPH + H+ (EC 1.3.1.34; RXN-7911)
   enzyme: 2,4-dienoyl-CoA reductase (NADPH), encoded by AT3G12800.1, AT1G36580.1, AT2G07640.1; evidence: computational
- (S)-2,3,4,5-tetrahydrodipicolinate + NAD(P)+ <=> (S)-2,3-dihydrodipicolinate + NAD(P)H + H+ (EC 1.3.1.26; DIHYDROPICRED-RXN)
   enzyme: dihydrodipicolinate reductase, encoded by AT3G59890.1, AT2G44040.1; evidence: computational, experimental, PMID 15652176
- a ubiquinone + (S)-dihydroorotate [in] => an ubiquinol + orotate [in] (EC 1.3.5.2; RXN0-6491)
   enzyme: dihydroorotate dehydrogenase, encoded by AT5G23300.1; Km (S)-dihydroorotate 40 µM; evidence: computational, experimental, PMID 12372626, 1303803
- a 3-oxo-5-α-steroid + NADP+ <=> a 3-oxo-Δ4-steroid + NADPH + H+ (EC 1.3.1.22; 1.3.99.5-RXN)
   enzyme: cholestenone 5α-reductase, encoded by DET2 (AT2G38050.1), AT2G46890.1, AT5G16010.1; evidence: computational
- a 3-oxo-5-α-steroid + an oxidized electron acceptor <=> a 3-oxo-Δ4-steroid + a reduced electron acceptor (EC 1.3.99.5; RXN-13682)
   enzyme: 3-oxo-5α-steroid 4-dehydrogenase, encoded by AT1G73650.3, AT1G18180.1; evidence: computational
- geranylgeranyl diphosphate + 3 NADPH + 3 H+ => phytyl diphosphate + 3 NADP+ (EC 1.3.1.83; RXN-10625)
   enzyme: geranylgeranyl diphosphate reductase, encoded by AT1G74470.1; evidence: computational
- a trans-2-enoyl-CoA + NADPH + H+ => a 2,3,4-saturated fatty acyl CoA + NADP+ (EC 1.3.1.38; TRANSENOYLCOARED-RXN)
   enzyme: trans-2-enoyl-CoA reductase (NADPH), encoded by AT3G45770.1; evidence: computational
- succinate + an oxidized electron acceptor <=> fumarate + a reduced electron acceptor (EC 1.3.99.1; SUCC-FUM-OXRED-RXN)
   enzyme: succinate dehydrogenase, encoded by SDH3-1 (AT5G09600.1), SDH3-2 (AT4G32210.1), SDH1-2 (AT2G18450.1); evidence: author statement, PMID 12374303
- an acyl-CoA + oxygen => a trans-2-enoyl-CoA + hydrogen peroxide (EC 1.3.3.6; ACYL-COA-OXIDASE-RXN)
   enzyme: acyl-CoA oxidase, encoded by AT5G65110.1; evidence: experimental, PMID 10571860, 15743450. Note: Arabidopsis has six acyl-CoA oxidase (ACX) genes. In vitro enzyme assays have determined substrate specificities for ACX1 (long chain), ACX2 (very-long chain), ACX3 (medium chain) and ACX4 (short chain). In vivo studies of enzyme activities using each ACX mutants confirmed in-vitro results[PMID 15743450]. In vivo, ACX1 is primarily responsible for C16-C20 substrates, ACX3 for C12 and C14, and ACX4 for C4 and C6.  Expressing ACX2 in E. coli followed by enzyme assay indicated that ACX2 is active with long chain acyl-CoAs and showed maximum activity with C18-CoA. The activity with mono-unsaturated acyl-CoAs is twice as high as with saturated acyl-CoAs.   The Km for C18:1-CoA is 4.4 uM.
   enzyme: acyl-CoA oxidase, encoded by AT1G06310.1, ACX5 (AT2G35690.1), AT3G06690.1; evidence: computational
   enzyme: acyl-CoA oxidase, encoded by AT1G06290.1; cofactors: FAD; located in peroxisome; evidence: computational, experimental, PMID 10918060, 15743450, 10859203. Note: Arabidopsis has six acyl-CoA oxidase (ACX) genes. In vitro enzyme assays have determined substrate specificities for ACX1 (long chain), ACX2 (very-long chain), ACX3 (medium chain) and ACX4 (short chain). In vivo studies of enzyme activities using each ACX mutants confirmed in-vitro results [PMID 15743450]. In vivo, ACX1 is primarily responsible for C16-C20 substrates, ACX3 for C12 and C14, and ACX4 for C4 and C6.  Expressing ACX3 in E. coli followed by enzyme assay indicated that ACX3 is active with medium chain acyl-CoAs ranging from C8 to C14, with peak activity with C12:0-CoA [PMID 10859203, 10918060]. In vivo study of ACX3 mutant confirmed that ACX3 is active with medium chain acyl-CoAs [PMID 10918060, 15743450]. Gene expression of ACX3 is strongly up-regulated in germinating seedlings [PMID 10918060]. The Km for C12:0-CoA is 3.7 uM [PMID 10918060].
   enzyme: acyl-CoA oxidase, encoded by ACX1 (AT4G16760.1); located in peroxisome; evidence: experimental, PMID 10571860, 15743450. Note: Arabidopsis has six acyl-CoA oxidase (ACX) genes. In vitro enzyme assays have determined substrate specificities for ACX1 (long chain), ACX2 (very-long chain), ACX3 (medium chain) and ACX4 (short chain). In vivo studies of enzyme activities using each ACX mutants confirmed in-vitro results [PMID 15743450]. In vivo, ACX1 is primarily responsible for C16-C20 substrates, ACX3 for C12 and C14, and ACX4 for C4 and C6.  Expressing ACX1 in E. coli followed by enzyme assay indicated that ACX1 is active with both medium- and long-chain acyl-CoAs. The activity with mono-unsaturated acyl-CoAs is slightly higher than with saturated. ACX1 showed maximum activity with C14-CoA. In vivo study of ACX1 mutant indicated ACX1 is primarily responsible for C16-C20 substrates.  The Km for C14-CoA is 5.3 uM.
   enzyme: acyl-CoA oxidase, encoded by AT3G51840.1; evidence: experimental, PMID 10212254, 15743450. Note: Arabidopsis has six acyl-CoA oxidase (ACX) genes. In vitro enzyme assays have determined substrate specificities for ACX1 (long chain), ACX2 (very-long chain), ACX3 (medium chain) and ACX4 (short chain). In vivo studies of enzyme activities using each ACX mutants confirmed in-vitro results[PMID 15743450]. In vivo, ACX1 is primarily responsible for C16-C20 substrates, ACX3 for C12 and C14, and ACX4 for C4 and C6.  Expressing ACX4 in E. coli followed by enzyme assay indicated that ACX4 is active with short chain acyl-CoAs ranging from C4 to C8, with maximum activity with C6-CoA. The enzyme is also active with isobutyryl-CoA but not with crotonoyl-CoA. In vivo study of ACX4 mutant indicated ACX4 is active with C4 and C6 acyl-CoAs[PMID 15743450]. The protein level is most abundant in 5-day-old cotyledons.  The Km for C6-CoA is 8.3 uM.
- a ketone + NADP+ <=> an enone + NADPH + H+ (EC 1.3.1; RXN-12267)
   enzyme: enone reductase, encoded by VEP1 (AT4G24220.1); evidence: experimental, PMID 19166903, 20598327. Note: The enzyme is active against a range of substrates that have an enone element in their structure [PMID 20598327].
- 15-cis-phytoene + 2 plastoquinone <=> 9,15,9'-tri-cis-ζ-carotene + 2 plastoquinol (EC 1.3.5.5; RXN-11355)
   enzyme: 15-cis-phytoene desaturase, encoded by AT3G09580.1; evidence: computational
   enzyme: phytoene desaturase, encoded by PDS (AT4G14210.1); evidence: experimental, PMID 9914519
- a 1-alkanal + NAD(P)+ <=> an alk-2-enal + NAD(P)H + H+ (EC 1.3.1.74; RXN-11696)
   enzyme: 2-alkenal reductase, encoded by AT3G15090.1, AT5G37940.1, AT5G38000.1, AT3G03080.1, AT5G37960.1, AT5G17000.1, AT5G16970.1, AT1G26320.1, AT5G16980.2, AT5G16990.1, AT3G59845.1, AT5G16960.1, AT5G37980.1; evidence: computational
- 2 S-adenosyl-L-methionine + coproporphyrinogen III <=> protoporphyrinogen IX + 2 CO2 + 2 L-methionine + 2 5'-deoxyadenosine (EC 1.3.98.3; HEMN-RXN)
   enzyme: coproporphyrinogen dehydrogenase, encoded by AT5G63290.1; evidence: computational
- loganin + oxygen + H+ + NADPH => secologanin + 2 H2O + NADP+ (EC 1.3.3.9; 1.3.3.9-RXN)
   enzyme: secologanin synthase, encoded by AT1G17060.1, AT3G14630.2, AT3G14650.1, AT3G14610.1; evidence: computational
- a 1-alkanal + NADP+ <=> an alk-2-enal + NADPH + H+ (EC 1.3.1.102; RXN-14535)
   enzyme: oxidoreductase, encoded by AT1G65560.1; evidence: computational
- an acyl-[acyl-carrier protein] + NAD+ <=> a trans-2-enoyl-[acyl-carrier protein] + NADH + H+ (EC 1.3.1.9; 1.3.1.9-RXN)
   enzyme: enoyl-[acyl-carrier-protein] reductase (NADH), encoded by AT5G64250.2; evidence: computational, experimental, PMID 15465053
   enzyme: enoyl-[acyl-carrier-protein] reductase (NADH), encoded by AT2G05990.1; evidence: computational
- protoporphyrinogen IX + 3 oxygen <=> protoporphyrin IX + 6 H2O (EC 1.3.3.4; RXN-9259)
   enzyme: protoporphyrinogen oxidase, encoded by PPOX (AT4G01690.1); evidence: experimental, PMID 8982084
- propanoyl-CoA + NAD+ <=> acryloyl-CoA + NADH + H+ (EC 1.3.1.95; RXN-8568)
   enzyme: acrylyl-CoA reductase (NADH), encoded by AT1G50940.1; evidence: computational
   enzyme: acryloyl-CoA reductase, encoded by AT5G43430.4; evidence: computational
- (3R)-vestitone + NADP+ <=> 2-hydroxyformononetin + NADPH + H+ (EC 1.3.1.45; RXN-3562)
   enzyme: 2'-hydroxyisoflavone reductase, encoded by AT4G34540.1; evidence: computational
- L-galactono-1,4-lactone + 4 oxidized c-type cytochrome <=> L-dehydro-ascorbate + 4 reduced c-type cytochrome + 4 H+ (EC 1.3.2.3; RXN-13183)
   enzyme: L-galactonolactone dehydrogenase<p, encoded by AT3G47930.1; evidence: computational
- 2 bilirubin + oxygen => 2 biliverdin-IX-α + 2 H2O (EC 1.3.3.5; BILIRUBIN-OXIDASE-RXN)
   enzyme: bilirubin oxidase, encoded by AT1G71040.1, AT1G23010.1; evidence: computational
- 5-β-pregnan-3,20 dione + NADP+ <=> progesterone + NADPH + H+ (EC 1.3.1; RXN-9726)
   enzyme: progesterone 5β-reductase, encoded by VEP1 (AT4G24220.1); Km NADPH 5 µM, progesterone 313 µM; evidence: experimental, PMID 19166903, 20598327. Note: The specific activity for VEP1 with progesterone is 6.50 +/- 0.99 (mkat kg^-1 protein) and the specific activity / Km is 20.76 [PMID 19166903].
- 4,5β-dihydrocortisone + NADP+ <=> H+ + cortisone + NADPH (EC 1.3.1.3; CORTISONE-BETA-REDUCTASE-RXN)
   enzyme: Δ4-3-oxosteroid 5β-reductase, encoded by VEP1 (AT4G24220.1); evidence: computational
- 9,9'-di-cis-ζ-carotene + 2 electron-transfer quinone <=> prolycopene + 2 electron-transfer quinol (EC 1.3.5.6; RXN-12242)
   enzyme: 9,9'-dicis-ζ-carotene desaturase, encoded by ZDS (AT3G04870.1); evidence: computational
- H+ + isovaleryl-CoA + FAD <=> 3-methylcrotonyl-CoA + FADH2 (EC 1.3.99.10; ISOVALERYL-COA-FAD-RXN)
   enzyme: isovaleryl-CoA dehydrogenase, encoded by AT3G45300.1; Km isovaleryl-CoA 50 µM; located in mitochondrion; evidence: experimental
- NADP+ + palmitaldehyde <=> H+ + NADPH + (2E)-hexadecenal (EC 1.3.1.27; 2-HEXADECENAL-REDUCTASE-RXN)
   enzyme: 2-alkenal reductase, encoded by AT5G16970.1; evidence: experimental, PMID 16299173
   enzyme: 2-hexadecenal reductase, encoded by AT5G37960.1, AT3G59845.1, AT5G16980.2, AT5G17000.1, AT3G03080.1, AT5G16990.1, AT5G37940.1, AT5G38000.1, AT5G37980.1, AT1G26320.1; evidence: computational
- chlorophyllide a + NADP+ <=> H+ + protochlorophyllide a + NADPH (EC 1.3.1.33; RXN1F-10)
   enzyme: protochlorophyllide oxidoreductase, encoded by AT4G27440.1; evidence: author statement, experimental, PMID 12848821, 8624514, 7659751, 1714319
   enzyme: protochlorophyllide oxidoreductase, encoded by AT1G03630.1; evidence: computational, experimental, PMID 10838072
   enzyme: protochlorophyllide oxidoreductase, encoded by AT5G54190.1; evidence: author statement, experimental, PMID 8624514, 7659751, 15632054
- (6E)-8-oxogeranial + NAD(P)H + H+ <=> (+)-cis,trans-nepetalactol + NAD(P)+ (EC 1.3.1.99; RXN-14013)
   enzyme: iridoid synthase, encoded by AT5G58750.1; evidence: computational
- 7-dehydrocholesterol + NADPH + H+ => cholesterol + NADP+ (EC 1.3.1.21; RXN66-323)
   enzyme: sterol Δ7 reductase, encoded by DWF5 (AT1G50430.1)
